L-tryptophan biosynthesis in Staphylococcus haemolyticus (strain JCSC1435)

Class: Amino-acid biosynthesis

Sub-pathway: L-tryptophan from chorismate
Step 2 of 5: Anthranilate phosphoribosyltransferase, gene trpD (SH1540), UniProt Q4L676, EC 2.4.2.18
  N-(5-phospho-beta-D-ribosyl)anthranilate + diphosphate = 5-phospho-alpha-D-ribose 1-diphosphate + anthranilate [RHEA:11768]
  Cofactors: Mg(2+)
  Function: Catalyzes the transfer of the phosphoribosyl group of 5-phosphorylribose-1-pyrophosphate (PRPP) to anthranilate to yield N-(5'-phosphoribosyl)-anthranilate (PRA).
  Evidence for the pathway: by sequence model
Step 3 of 5: N-(5'-phosphoribosyl)anthranilate isomerase, gene trpF (SH1538), UniProt Q4L678, EC 5.3.1.24
  N-(5-phospho-beta-D-ribosyl)anthranilate = 1-(2-carboxyphenylamino)-1-deoxy-D-ribulose 5-phosphate [RHEA:21540]
  Evidence for the pathway: by sequence model
Step 4 of 5: Indole-3-glycerol phosphate synthase, gene trpC (SH1539), UniProt Q4L677, EC 4.1.1.48
  1-(2-carboxyphenylamino)-1-deoxy-D-ribulose 5-phosphate + H(+) = (1S,2R)-1-C-(indol-3-yl)glycerol 3-phosphate + CO2 + H2O [RHEA:23476]
  Evidence for the pathway: by sequence model
Step 5 of 5: Tryptophan synthase alpha chain, gene trpA (SH1536), UniProt Q4L680, EC 4.2.1.20
  (1S,2R)-1-C-(indol-3-yl)glycerol 3-phosphate + L-serine = D-glyceraldehyde 3-phosphate + L-tryptophan + H2O [RHEA:10532]
  Function: The alpha subunit is responsible for the aldol cleavage of indoleglycerol phosphate to indole and glyceraldehyde 3-phosphate.
  Evidence for the pathway: by sequence model
